# CPT2 (carnitine palmitoyltransferase 2)

Organism: Homo sapiens
Source: PhosphoSitePlus regulatory sites

Modified sites with a known effect (1):
- K79 acetylation: LNDGQFRkTEQFCKS | function: acetylation | note: acetylation causes acylcarnitine accumulation cause mitochondrial damage in platelets and nucleated cells, blocking acylcarnitine generation with AMPK or CPT1 inhibitors, and SIRT3 agonists can induce platelet survival | PMID 35728063

Protein type: EC 2.3.1.21; Lipid Metabolism - fatty acid; Mitochondrial; Transferase
UniProt: P23786
